Electron transfer: steps and enzymes across species

Class: Energy metabolism. Curated in 6 organisms.

Members:
- N-fatty-acyl-amino acid synthase/hydrolase PM20D1 (EC 3.5.1.114, 3.5.1.14), 4 proteins: an N-acyl-L-amino acid + H2O = an L-alpha-amino acid + a carboxylate; an N-acyl-aromatic L-alpha-amino acid + H2O = an aromatic L-alpha-amino acid + a carboxylate; N-(5Z,8Z,11Z,14Z)-eicosatetraenoyl-glycine + H2O = (5Z,8Z,11Z,14Z)-eicosatetraenoate + glycine; N-hexadecanoyl-L-phenylalanine + H2O = hexadecanoate + L-phenylalanine; N-octadecanoyl-L-phenylalanine + H2O = octadecanoate + L-phenylalanine; N-(4Z,7Z,10Z,13Z,16Z,19Z-docosahexaenoyl)-L-phenylalanine + H2O = (4Z,7Z,10Z,13Z,16Z,19Z)-docosahexaenoate + L-phenylalanine; N-(9Z-octadecenoyl)-L-asparagine + H2O = L-asparagine + (9Z)-octadecenoate; (9Z)-octadecenoate + glycine = N-(9Z-octadecenoyl)glycine + H2O; N-(9Z-octadecenoyl)-L-lysine + H2O = L-lysine + (9Z)-octadecenoate; N-(9Z-octadecenoyl)-L-methionine + H2O = (9Z)-octadecenoate + L-methionine; N-(9Z-octadecenoyl)-L-serine + H2O = L-serine + (9Z)-octadecenoate; N-(9Z-octadecenoyl)-L-tryptophan + H2O = L-tryptophan + (9Z)-octadecenoate; N-(9Z-octadecenoyl)-L-tyrosine + H2O = L-tyrosine + (9Z)-octadecenoate; N-(9Z-octadecenoyl)-L-glutamine + H2O = L-glutamine + (9Z)-octadecenoate; N-(5Z,8Z,11Z,14Z-eicosatetraenoyl)-L-serine + H2O = (5Z,8Z,11Z,14Z)-eicosatetraenoate + L-serine; (5Z,8Z,11Z,14Z)-eicosatetraenoate + L-phenylalanine = N-(5Z,8Z,11Z,14Z-eicosatetraenoyl)-L-phenylalanine + H2O; N-(9Z-octadecenoyl)-L-leucine + H2O = L-leucine + (9Z)-octadecenoate; L-phenylalanine + (9Z)-octadecenoate = N-(9Z-octadecenoyl)-L-phenylalanine + H2O
- N-fatty-acyl-amino acid synthase/hydrolase PM20D1.1 (EC 3.5.1.114, 3.5.1.14), 1 protein: an N-acyl-L-amino acid + H2O = an L-alpha-amino acid + a carboxylate; an N-acyl-aromatic L-alpha-amino acid + H2O = an aromatic L-alpha-amino acid + a carboxylate; N-(5Z,8Z,11Z,14Z)-eicosatetraenoyl-glycine + H2O = (5Z,8Z,11Z,14Z)-eicosatetraenoate + glycine; N-hexadecanoyl-L-phenylalanine + H2O = hexadecanoate + L-phenylalanine; N-octadecanoyl-L-phenylalanine + H2O = octadecanoate + L-phenylalanine; N-(4Z,7Z,10Z,13Z,16Z,19Z-docosahexaenoyl)-L-phenylalanine + H2O = (4Z,7Z,10Z,13Z,16Z,19Z)-docosahexaenoate + L-phenylalanine; N-(9Z-octadecenoyl)-L-asparagine + H2O = L-asparagine + (9Z)-octadecenoate; (9Z)-octadecenoate + glycine = N-(9Z-octadecenoyl)glycine + H2O; N-(9Z-octadecenoyl)-L-lysine + H2O = L-lysine + (9Z)-octadecenoate; N-(9Z-octadecenoyl)-L-methionine + H2O = (9Z)-octadecenoate + L-methionine; N-(9Z-octadecenoyl)-L-serine + H2O = L-serine + (9Z)-octadecenoate; N-(9Z-octadecenoyl)-L-tryptophan + H2O = L-tryptophan + (9Z)-octadecenoate; N-(9Z-octadecenoyl)-L-tyrosine + H2O = L-tyrosine + (9Z)-octadecenoate; N-(9Z-octadecenoyl)-L-glutamine + H2O = L-glutamine + (9Z)-octadecenoate; N-(5Z,8Z,11Z,14Z-eicosatetraenoyl)-L-serine + H2O = (5Z,8Z,11Z,14Z)-eicosatetraenoate + L-serine; (5Z,8Z,11Z,14Z)-eicosatetraenoate + L-phenylalanine = N-(5Z,8Z,11Z,14Z-eicosatetraenoyl)-L-phenylalanine + H2O; N-(9Z-octadecenoyl)-L-leucine + H2O = L-leucine + (9Z)-octadecenoate; L-phenylalanine + (9Z)-octadecenoate = N-(9Z-octadecenoyl)-L-phenylalanine + H2O
- N-fatty-acyl-amino acid synthase/hydrolase PM20D1.2 (EC 3.5.1.114, 3.5.1.14), 1 protein: an N-acyl-L-amino acid + H2O = an L-alpha-amino acid + a carboxylate; an N-acyl-aromatic L-alpha-amino acid + H2O = an aromatic L-alpha-amino acid + a carboxylate; N-(5Z,8Z,11Z,14Z)-eicosatetraenoyl-glycine + H2O = (5Z,8Z,11Z,14Z)-eicosatetraenoate + glycine; N-hexadecanoyl-L-phenylalanine + H2O = hexadecanoate + L-phenylalanine; N-octadecanoyl-L-phenylalanine + H2O = octadecanoate + L-phenylalanine; N-(4Z,7Z,10Z,13Z,16Z,19Z-docosahexaenoyl)-L-phenylalanine + H2O = (4Z,7Z,10Z,13Z,16Z,19Z)-docosahexaenoate + L-phenylalanine; N-(9Z-octadecenoyl)-L-asparagine + H2O = L-asparagine + (9Z)-octadecenoate; (9Z)-octadecenoate + glycine = N-(9Z-octadecenoyl)glycine + H2O; N-(9Z-octadecenoyl)-L-lysine + H2O = L-lysine + (9Z)-octadecenoate; N-(9Z-octadecenoyl)-L-methionine + H2O = (9Z)-octadecenoate + L-methionine; N-(9Z-octadecenoyl)-L-serine + H2O = L-serine + (9Z)-octadecenoate; N-(9Z-octadecenoyl)-L-tryptophan + H2O = L-tryptophan + (9Z)-octadecenoate; N-(9Z-octadecenoyl)-L-tyrosine + H2O = L-tyrosine + (9Z)-octadecenoate; N-(9Z-octadecenoyl)-L-glutamine + H2O = L-glutamine + (9Z)-octadecenoate; N-(5Z,8Z,11Z,14Z-eicosatetraenoyl)-L-serine + H2O = (5Z,8Z,11Z,14Z)-eicosatetraenoate + L-serine; (5Z,8Z,11Z,14Z)-eicosatetraenoate + L-phenylalanine = N-(5Z,8Z,11Z,14Z-eicosatetraenoyl)-L-phenylalanine + H2O; N-(9Z-octadecenoyl)-L-leucine + H2O = L-leucine + (9Z)-octadecenoate; L-phenylalanine + (9Z)-octadecenoate = N-(9Z-octadecenoyl)-L-phenylalanine + H2O
- Rubredoxin-oxygen oxidoreductase (EC 1.-.-.-), 1 protein
